3,3'-diiodothyronamine + iodide + A + H(+) = 3,3',5-triiodothyronamine + AH2
Rhea reaction RHEA:83811

Left side:
- 3,3'-diiodothyronamine [3,3'-diiodothyronamine(1+)]: CHEBI:233341; formula C14H14I2NO2, charge 1; SMILES [NH3+]CCc1ccc(Oc2ccc(O)c(I)c2)c(I)c1
- iodide: CHEBI:16382; formula I, charge -1; SMILES [I-]
- A [hydrogen acceptor]: CHEBI:13193; formula R, charge 0; SMILES *
- H(+) [hydron]: CHEBI:15378; formula H, charge 1; SMILES [H+]
Right side:
- 3,3',5-triiodothyronamine [3,3',5-triiodothyronamine(1+)]: CHEBI:233426; formula C14H13I3NO2, charge 1; SMILES [NH3+]CCc1cc(I)c(Oc2ccc(O)c(I)c2)c(I)c1
- AH2 [hydrogen donor]: CHEBI:17499; formula H2R, charge 0; SMILES [H]*[H]
Reaction SMILES (left to right): [NH3+]CCC1=CC=C(OC2=CC(I)=C(O)C=C2)C(I)=C1.[I-].*.[H+]>>[NH3+]CCC1=CC(I)=C(OC2=CC(I)=C(O)C=C2)C(I)=C1.[H]*[H]
Status: approved, chemically balanced.

Enzymes curated in Swiss-Prot (20 proteins, 14 organisms):
- Homo sapiens (Human): DIO1, Type I iodothyronine deiodinase (P49895; physiological direction right-to-left; by similarity); DIO3, Thyroxine 5-deiodinase (P55073; physiological direction right-to-left; experimental; PMID:18339710)
- Mus musculus (Mouse): Dio1, Type I iodothyronine deiodinase (Q61153; physiological direction right-to-left; experimental; PMID:18339710); Dio3, Thyroxine 5-deiodinase (Q91ZI8; physiological direction right-to-left; by similarity)
- Aquarana catesbeiana (American bullfrog) (Rana catesbeiana): dio3, Thyroxine 5-deiodinase (P49898; physiological direction right-to-left; by similarity)
- Bos taurus (Bovine): DIO3, Thyroxine 5-deiodinase (Q5I3B1; physiological direction right-to-left; by similarity)
- Canis lupus familiaris (Dog) (Canis familiaris): DIO1, Type I iodothyronine deiodinase (P49894; physiological direction right-to-left; by similarity)
- Felis catus (Cat) (Felis silvestris catus): DIO1, Type I iodothyronine deiodinase (Q6V915; physiological direction right-to-left; by similarity)
- Gallus gallus (Chicken): DIO1, Type I iodothyronine deiodinase (O42411; physiological direction right-to-left; by similarity); DIO3, Thyroxine 5-deiodinase (O42412; physiological direction right-to-left; by similarity)
- Oryctolagus cuniculus (Rabbit): DIO1, Type I iodothyronine deiodinase (A4GT88; physiological direction right-to-left; by similarity)
- Ovis aries (Sheep): DIO3, Thyroxine 5-deiodinase (Q6DN07; physiological direction right-to-left; by similarity)
- Rattus norvegicus (Rat): Dio1, Type I iodothyronine deiodinase (P24389; physiological direction right-to-left; by similarity); Dio3, Thyroxine 5-deiodinase (P49897; physiological direction right-to-left; by similarity)
- Sparus aurata (Gilthead sea bream): dio3, Thyroxine 5-deiodinase (A7YD35; physiological direction right-to-left; by similarity)
- Suncus murinus (Asian house shrew) (Musk shrew): DIO1, Type I iodothyronine deiodinase (Q95N00; physiological direction right-to-left; by similarity)
- Sus scrofa (Pig): DIO3, Thyroxine 5-deiodinase (Q6QN11; physiological direction right-to-left; by similarity); DIO1, Type I iodothyronine deiodinase (Q6QN13; physiological direction right-to-left; by similarity)
- Xenopus laevis (African clawed frog): dio3, Thyroxine 5-deiodinase (P49899; physiological direction right-to-left; by similarity); dio1, Type I iodothyronine deiodinase (Q2QEI3; physiological direction right-to-left; by similarity)

Literature: PMID:18339710
